Ccl7: innate immunity interactions
Curated in InnateDB. Organism: Mus musculus.

Ccl7 interacts with Ccr2 (physical association). competition binding, kidney cell line, PMID 8662823
Etv6 interacts with Ccl7 (physical association; Ccl7 dna). chromatin immunoprecipitation assays, macrophage, PMID 19299558
Jun interacts with Ccl7 (physical association; Ccl7 dna). chromatin immunoprecipitation assays, macrophage, PMID 19299558